MNXR100249: L-cysteine/L-glutamine Na-dependent exchange (Gln-L in)

Reaction: Na(+) [side 1] + L-glutamine [side 1] + L-cysteine [side 2] = Na(+) [side 2] + L-glutamine [side 2] + L-cysteine [side 1]
Mass and charge balanced. Transport between compartments.
Compounds:
- Na(+) (MNXM27; chebi:29101), Na, charge 1, SMILES [Na+]
- L-glutamine (MNXM37; chebi:58359), C5H10N2O3, charge 0, SMILES NC(=O)CC[C@H]([NH3+])C(=O)[O-]
- L-cysteine (MNXM738068; chebi:35235), C3H7NO2S, charge 0, SMILES [NH3+][C@@H](CS)C(=O)[O-]

The same reaction in each source database:
- BiGG GLNCYSNaEx (L-cysteine/L-glutamine Na-dependent exchange (Gln-L in)): L-Glutamine [cytosol] + Sodium [cytosol] + L-Cysteine [extracellular] = L-Cysteine [cytosol] + L-Glutamine [extracellular] + Sodium [extracellular]
- VMH GLNCYSNaEx: Sodium [extracellular] + L-cysteine [cytosol] + L-glutamine [extracellular] => Sodium [cytosol] + L-cysteine [extracellular] + L-glutamine [cytosol]
